Pathway figure: Advances in the role of autophagy in the development of retinoblastoma
Paper: Advances in the role of autophagy in the development of retinoblastoma. Teng Wan, et al. Oncol Lett. 2021 Aug;22(2):632. PMC8258627, F1
Possible Homo sapiens genes, matched automatically to the figure's text: MTOR, ULK1, ATG12, ATG5, TFEB

Caption: Process and regulation of autophagy. Energy restriction inhibits mTOR and promotes autophagy. Under energy constraints, the increased AMP/ATP ratio activates the AMPK pathway, which either directly promotes autophagy or promotes autophagy by inhibiting the mTOR pathway. Energy restriction also activates CREB protein through the protein kinase A signaling pathway and activates transcription factor EB by inhibiting mTORC1. These autophagy transcription factors will promote the transcription of autophagy-related proteins and lysosomal proteins. Amino acid deficiency activates mTOR and Gcn4 signaling pathways, and promotes autophagy. mTOR inhibition and AMPK activation promotes the activation of the ULK1 complex upstream of autophagy. The ULK1 complex promotes the formation of the PI3K and ATG complexes, and ultimately promotes the occurrence of autophagy. After the initiation of autophagy, through a series of cascade reactions, the process of expansion and closure occurs, followed by consecutive encircle and fusion steps, which finally leads to the formation of the autolysosome. ULK1, Unc-51-like autophagy activating kinase 1; AMPK, AMP-activated protein kinase; CREB, cAMP-response element binding; PKA, protein kinase A; mTORC1, mammalian target of rapamycin receptor complex 1; Gcn4, general control nonderepressible 4; ATG, autophagy-related gene; TFEB, transcription factor EB; PE, phosphoethanolamine; LC3, microtubule-associated protein 1 light chain 3.
